Text mining of the figure suggests these Homo sapiens genes: WNT4, WNT5A, WNT7A, WIF1, DKK3, SFRP2, FZD1, SRC, FRAT1, ILK, AKT3, AKT2, F2R, APC, CTNNB1, GSK3B, AXIN2, SOX5, RARA, APPL1, PAG1, JUN, PPARD, CCND1, TCF4

Caption: (A) A schematic representation of mRNAs changed in the canonical Wnt/β-catenin pathway in ScapΔ/Δ perinatal lung (E17.5) is shown. Green nodes indicate mRNAs that were decreased in ScapΔ/Δ lungs with respect to control lungs. Wnt pathway genes that were not changed in response to Scap deletion are depicted as empty nodes. (B) Heatmap demonstrates decreased expression of genes encoding a number of key components in the Wnt/β-catenin pathway in ScapΔ/Δ vs. control mice, n = 3/group.
Paper: Epithelial SCAP/INSIG/SREBP Signaling Regulates Multiple Biological Processes during Perinatal Lung Maturation. James P. Bridges, et al. PLoS One. 2014;9(5):e91376. PMC4012993, Figure 6
Pathway figure: Epithelial SCAP/INSIG/SREBP Signaling Regulates Multiple Biological Processes during Perinatal Lung Maturation
